Curated chemical-gene interactions, Comparative Toxicogenomics Database (part 2 of 15)
Organism: Homo sapiens

- [the compound results in increased abundance of [Particulate Matter co-treated with Polycyclic Aromatic Hydrocarbons]] which results in decreased expression of ASPM mRNA (PMID 29432896)
- [[the compound co-treated with 1-Butanol] results in increased abundance of [Particulate Matter co-treated with Polycyclic Aromatic Hydrocarbons]] which results in increased expression of ASS1 mRNA (PMID 29432896)
- [[the compound co-treated with Ethanol] results in increased abundance of [Particulate Matter co-treated with Polycyclic Aromatic Hydrocarbons]] which results in increased expression of ASS1 mRNA (PMID 29432896)
- [the compound results in increased abundance of [Particulate Matter co-treated with Polycyclic Aromatic Hydrocarbons]] which results in increased expression of ASS1 mRNA (PMID 29432896)
- [[the compound co-treated with 1-Butanol] results in increased abundance of [Particulate Matter co-treated with Polycyclic Aromatic Hydrocarbons]] which results in increased expression of ASS1P11 mRNA (PMID 29432896)
- [the compound results in increased abundance of [Particulate Matter co-treated with Polycyclic Aromatic Hydrocarbons]] which results in increased expression of ATF3 mRNA (PMID 29432896)
- [[the compound co-treated with Ethanol] results in increased abundance of [Particulate Matter co-treated with Polycyclic Aromatic Hydrocarbons]] which results in increased expression of ATF4 mRNA (PMID 29432896)
- [the compound results in increased abundance of [Particulate Matter co-treated with Polycyclic Aromatic Hydrocarbons]] which results in increased expression of ATF4 mRNA (PMID 29432896)
- [[the compound co-treated with Ethanol] results in increased abundance of [Particulate Matter co-treated with Polycyclic Aromatic Hydrocarbons]] which results in decreased expression of ATP1B1 mRNA (PMID 29432896)
- [the compound results in increased abundance of [Particulate Matter co-treated with Polycyclic Aromatic Hydrocarbons]] which results in decreased expression of ATP1B1 mRNA (PMID 29432896)
- [[the compound co-treated with 1-Butanol] results in increased abundance of [Particulate Matter co-treated with Polycyclic Aromatic Hydrocarbons]] which results in increased expression of ATP2A2 mRNA (PMID 29432896)
- [the compound results in increased abundance of [Particulate Matter co-treated with Polycyclic Aromatic Hydrocarbons]] which results in increased expression of ATP2A2 mRNA (PMID 29432896)
- [[the compound co-treated with 1-Butanol] results in increased abundance of [Particulate Matter co-treated with Polycyclic Aromatic Hydrocarbons]] which results in increased expression of ATP2B4 mRNA (PMID 29432896)
- [[the compound co-treated with isobutyl alcohol] results in increased abundance of [Particulate Matter co-treated with Polycyclic Aromatic Hydrocarbons]] which results in decreased expression of ATP5F1EP2 mRNA (PMID 29432896)
- [[the compound co-treated with isobutyl alcohol] results in increased abundance of [Particulate Matter co-treated with Polycyclic Aromatic Hydrocarbons]] which results in decreased expression of ATP5MG mRNA (PMID 29432896)
- [the compound results in increased abundance of [Particulate Matter co-treated with Polycyclic Aromatic Hydrocarbons]] which results in decreased expression of ATP5MG mRNA (PMID 29432896)
- [[the compound co-treated with 1-Butanol] results in increased abundance of [Particulate Matter co-treated with Polycyclic Aromatic Hydrocarbons]] which results in decreased expression of ATP5MJ mRNA (PMID 29432896)
- [[the compound co-treated with Ethanol] results in increased abundance of [Particulate Matter co-treated with Polycyclic Aromatic Hydrocarbons]] which results in decreased expression of ATP5PD mRNA (PMID 29432896)
- [[the compound co-treated with isobutyl alcohol] results in increased abundance of [Particulate Matter co-treated with Polycyclic Aromatic Hydrocarbons]] which results in decreased expression of ATP5PF mRNA (PMID 29432896)
- [[the compound co-treated with Ethanol] results in increased abundance of [Particulate Matter co-treated with Polycyclic Aromatic Hydrocarbons]] which results in increased expression of ATP6V0B mRNA (PMID 29432896)
- [[the compound co-treated with isobutyl alcohol] results in increased abundance of [Particulate Matter co-treated with Polycyclic Aromatic Hydrocarbons]] which results in increased expression of ATP6V0B mRNA (PMID 29432896)
- [the compound results in increased abundance of [Particulate Matter co-treated with Polycyclic Aromatic Hydrocarbons]] which results in increased expression of ATP6V0B mRNA (PMID 29432896)
- [[the compound co-treated with 1-Butanol] results in increased abundance of [Particulate Matter co-treated with Polycyclic Aromatic Hydrocarbons]] which results in increased expression of ATP6V0C mRNA (PMID 29432896)
- [[the compound co-treated with isobutyl alcohol] results in increased abundance of [Particulate Matter co-treated with Polycyclic Aromatic Hydrocarbons]] which results in decreased expression of ATP6V0E1 mRNA (PMID 29432896)
- [[the compound co-treated with isobutyl alcohol] results in increased abundance of [Particulate Matter co-treated with Polycyclic Aromatic Hydrocarbons]] which results in decreased expression of ATP8B2 mRNA (PMID 29432896)
- [[the compound co-treated with 1-Butanol] results in increased abundance of [Particulate Matter co-treated with Polycyclic Aromatic Hydrocarbons]] which results in increased expression of ATP9A mRNA (PMID 29432896)
- [[the compound co-treated with isobutyl alcohol] results in increased abundance of [Particulate Matter co-treated with Polycyclic Aromatic Hydrocarbons]] which results in increased expression of ATP9A mRNA (PMID 29432896)
- [the compound results in increased abundance of [Particulate Matter co-treated with Polycyclic Aromatic Hydrocarbons]] which results in increased expression of ATP9A mRNA (PMID 29432896)
- [[the compound co-treated with 1-Butanol] results in increased abundance of [Particulate Matter co-treated with Polycyclic Aromatic Hydrocarbons]] which results in decreased expression of ATPAF1 mRNA (PMID 29432896)
- [the compound results in increased abundance of [Particulate Matter co-treated with Polycyclic Aromatic Hydrocarbons]] which results in increased expression of ATXN7L3 mRNA (PMID 29432896)
- [the compound results in increased abundance of [Particulate Matter co-treated with Polycyclic Aromatic Hydrocarbons]] which results in decreased expression of AVPI1 mRNA (PMID 29432896)
- [[the compound co-treated with 1-Butanol] results in increased abundance of [Particulate Matter co-treated with Polycyclic Aromatic Hydrocarbons]] which results in increased expression of AXIN1 mRNA (PMID 29432896)
- [[the compound co-treated with 1-Butanol] results in increased abundance of [Particulate Matter co-treated with Polycyclic Aromatic Hydrocarbons]] which results in increased expression of B4GALT5 mRNA (PMID 29432896)
- [[the compound co-treated with isobutyl alcohol] results in increased abundance of [Particulate Matter co-treated with Polycyclic Aromatic Hydrocarbons]] which results in increased expression of B4GALT5 mRNA (PMID 29432896)
- [the compound results in increased abundance of [Particulate Matter co-treated with Polycyclic Aromatic Hydrocarbons]] which results in increased expression of B4GALT5 mRNA (PMID 29432896)
- [[the compound co-treated with 1-Butanol] results in increased abundance of [Particulate Matter co-treated with Polycyclic Aromatic Hydrocarbons]] which results in increased expression of BAIAP2 mRNA (PMID 29432896)
- [[the compound co-treated with Ethanol] results in increased abundance of [Particulate Matter co-treated with Polycyclic Aromatic Hydrocarbons]] which results in increased expression of BAIAP2 mRNA (PMID 29432896)
- [[the compound co-treated with 1-Butanol] results in increased abundance of [Particulate Matter co-treated with Polycyclic Aromatic Hydrocarbons]] which results in increased expression of BCAR1 mRNA (PMID 29432896)
- [[the compound co-treated with isobutyl alcohol] results in increased abundance of [Particulate Matter co-treated with Polycyclic Aromatic Hydrocarbons]] which results in decreased expression of BCAR3 mRNA (PMID 29432896)
- [[the compound co-treated with isobutyl alcohol] results in increased abundance of [Particulate Matter co-treated with Polycyclic Aromatic Hydrocarbons]] which results in decreased expression of BCKDK mRNA (PMID 29432896)
- [[the compound co-treated with 1-Butanol] results in increased abundance of [Particulate Matter co-treated with Polycyclic Aromatic Hydrocarbons]] which results in increased expression of BCL3 mRNA (PMID 29432896)
- [the compound results in increased abundance of [Particulate Matter co-treated with Polycyclic Aromatic Hydrocarbons]] which results in increased expression of BCL3 mRNA (PMID 29432896)
- [[the compound co-treated with Ethanol] results in increased abundance of [Particulate Matter co-treated with Polycyclic Aromatic Hydrocarbons]] which results in decreased expression of BCL6 mRNA (PMID 29432896)
- [[the compound co-treated with 1-Butanol] results in increased abundance of [Particulate Matter co-treated with Polycyclic Aromatic Hydrocarbons]] which results in decreased expression of BEX1 mRNA (PMID 29432896)
- [[the compound co-treated with Ethanol] results in increased abundance of [Particulate Matter co-treated with Polycyclic Aromatic Hydrocarbons]] which results in decreased expression of BEX1 mRNA (PMID 29432896)
- [[the compound co-treated with isobutyl alcohol] results in increased abundance of [Particulate Matter co-treated with Polycyclic Aromatic Hydrocarbons]] which results in decreased expression of BEX1 mRNA (PMID 29432896)
- [the compound results in increased abundance of [Particulate Matter co-treated with Polycyclic Aromatic Hydrocarbons]] which results in decreased expression of BEX1 mRNA (PMID 29432896)
- [the compound results in increased abundance of [Particulate Matter co-treated with Polycyclic Aromatic Hydrocarbons]] which results in increased expression of BEX3 mRNA (PMID 29432896)
- [[the compound co-treated with Ethanol] results in increased abundance of [Particulate Matter co-treated with Polycyclic Aromatic Hydrocarbons]] which results in decreased expression of BGN mRNA (PMID 29432896)
- [[the compound co-treated with 1-Butanol] results in increased abundance of [Particulate Matter co-treated with Polycyclic Aromatic Hydrocarbons]] which results in increased expression of BHLHE40 mRNA (PMID 29432896)
- [[the compound co-treated with Ethanol] results in increased abundance of [Particulate Matter co-treated with Polycyclic Aromatic Hydrocarbons]] which results in decreased expression of BHLHE40 mRNA (PMID 29432896)
- [[the compound co-treated with isobutyl alcohol] results in increased abundance of [Particulate Matter co-treated with Polycyclic Aromatic Hydrocarbons]] which results in decreased expression of BHLHE40 mRNA (PMID 29432896)
- [the compound results in increased abundance of [Particulate Matter co-treated with Polycyclic Aromatic Hydrocarbons]] which results in decreased expression of BHLHE40 mRNA (PMID 29432896)
- [[the compound co-treated with 1-Butanol] results in increased abundance of [Particulate Matter co-treated with Polycyclic Aromatic Hydrocarbons]] which results in decreased expression of BICC1 mRNA (PMID 29432896)
- [[the compound co-treated with Ethanol] results in increased abundance of [Particulate Matter co-treated with Polycyclic Aromatic Hydrocarbons]] which results in decreased expression of BICC1 mRNA (PMID 29432896)
- [the compound results in increased abundance of [Particulate Matter co-treated with Polycyclic Aromatic Hydrocarbons]] which results in decreased expression of BICC1 mRNA (PMID 29432896)
- [[the compound co-treated with 1-Butanol] results in increased abundance of [Particulate Matter co-treated with Polycyclic Aromatic Hydrocarbons]] which results in increased expression of BIK mRNA (PMID 29432896)
- [[the compound co-treated with Ethanol] results in increased abundance of [Particulate Matter co-treated with Polycyclic Aromatic Hydrocarbons]] which results in increased expression of BIK mRNA (PMID 29432896)
- [[the compound co-treated with isobutyl alcohol] results in increased abundance of [Particulate Matter co-treated with Polycyclic Aromatic Hydrocarbons]] which results in increased expression of BIK mRNA (PMID 29432896)
- [the compound results in increased abundance of [Particulate Matter co-treated with Polycyclic Aromatic Hydrocarbons]] which results in increased expression of BIK mRNA (PMID 29432896)
- [[the compound co-treated with 1-Butanol] results in increased abundance of [Particulate Matter co-treated with Polycyclic Aromatic Hydrocarbons]] which results in decreased expression of BIRC5 mRNA (PMID 29432896)
- [[the compound co-treated with 1-Butanol] results in increased abundance of [Particulate Matter co-treated with Polycyclic Aromatic Hydrocarbons]] which results in decreased expression of BLZF1 mRNA (PMID 29432896)
- [[the compound co-treated with 1-Butanol] results in increased abundance of [Particulate Matter co-treated with Polycyclic Aromatic Hydrocarbons]] which results in decreased expression of BMI1 mRNA (PMID 29432896)
- [[the compound co-treated with Ethanol] results in increased abundance of [Particulate Matter co-treated with Polycyclic Aromatic Hydrocarbons]] which results in decreased expression of BMI1 mRNA (PMID 29432896)
- [[the compound co-treated with 1-Butanol] results in increased abundance of [Particulate Matter co-treated with Polycyclic Aromatic Hydrocarbons]] which results in increased expression of BNC1 mRNA (PMID 29432896)
- [[the compound co-treated with Ethanol] results in increased abundance of [Particulate Matter co-treated with Polycyclic Aromatic Hydrocarbons]] which results in increased expression of BNC1 mRNA (PMID 29432896)
- [the compound results in increased abundance of [Particulate Matter co-treated with Polycyclic Aromatic Hydrocarbons]] which results in increased expression of BNC1 mRNA (PMID 29432896)
- [[the compound co-treated with 1-Butanol] results in increased abundance of [Particulate Matter co-treated with Polycyclic Aromatic Hydrocarbons]] which results in decreased expression of BNIP3 mRNA (PMID 29432896)
- [[the compound co-treated with Ethanol] results in increased abundance of [Particulate Matter co-treated with Polycyclic Aromatic Hydrocarbons]] which results in decreased expression of BNIP3 mRNA (PMID 29432896)
- [[the compound co-treated with isobutyl alcohol] results in increased abundance of [Particulate Matter co-treated with Polycyclic Aromatic Hydrocarbons]] which results in decreased expression of BNIP3 mRNA (PMID 29432896)
- [the compound results in increased abundance of [Particulate Matter co-treated with Polycyclic Aromatic Hydrocarbons]] which results in decreased expression of BNIP3 mRNA (PMID 29432896)
- [[the compound co-treated with Ethanol] results in increased abundance of [Particulate Matter co-treated with Polycyclic Aromatic Hydrocarbons]] which results in decreased expression of BNIP3L mRNA (PMID 29432896)
- [[the compound co-treated with Ethanol] results in increased abundance of [Particulate Matter co-treated with Polycyclic Aromatic Hydrocarbons]] which results in decreased expression of BOLA3 mRNA (PMID 29432896)
- [[the compound co-treated with 1-Butanol] results in increased abundance of [Particulate Matter co-treated with Polycyclic Aromatic Hydrocarbons]] which results in increased expression of BSG mRNA (PMID 29432896)
- [[the compound co-treated with 1-Butanol] results in increased abundance of [Particulate Matter co-treated with Polycyclic Aromatic Hydrocarbons]] which results in decreased expression of BST2 mRNA (PMID 29432896)
- [[the compound co-treated with 1-Butanol] results in increased abundance of [Particulate Matter co-treated with Polycyclic Aromatic Hydrocarbons]] which results in decreased expression of BUB1 mRNA (PMID 29432896)
- [[the compound co-treated with Ethanol] results in increased abundance of [Particulate Matter co-treated with Polycyclic Aromatic Hydrocarbons]] which results in increased expression of BUD23 mRNA (PMID 29432896)
- [[the compound co-treated with 1-Butanol] results in increased abundance of [Particulate Matter co-treated with Polycyclic Aromatic Hydrocarbons]] which results in increased expression of C11ORF68 mRNA (PMID 29432896)
- [[the compound co-treated with 1-Butanol] results in increased abundance of [Particulate Matter co-treated with Polycyclic Aromatic Hydrocarbons]] which results in increased expression of C12ORF57 mRNA (PMID 29432896)
- [[the compound co-treated with Ethanol] results in increased abundance of [Particulate Matter co-treated with Polycyclic Aromatic Hydrocarbons]] which results in increased expression of C12ORF57 mRNA (PMID 29432896)
- [[the compound co-treated with Ethanol] results in increased abundance of [Particulate Matter co-treated with Polycyclic Aromatic Hydrocarbons]] which results in increased expression of C19ORF48P mRNA (PMID 29432896)
- [the compound results in increased abundance of [Particulate Matter co-treated with Polycyclic Aromatic Hydrocarbons]] which results in increased expression of C19ORF48P mRNA (PMID 29432896)
- [[the compound co-treated with 1-Butanol] results in increased abundance of [Particulate Matter co-treated with Polycyclic Aromatic Hydrocarbons]] which results in increased expression of C1ORF116 mRNA (PMID 29432896)
- [[the compound co-treated with Ethanol] results in increased abundance of [Particulate Matter co-treated with Polycyclic Aromatic Hydrocarbons]] which results in increased expression of C1ORF116 mRNA (PMID 29432896)
- [the compound results in increased abundance of [Particulate Matter co-treated with Polycyclic Aromatic Hydrocarbons]] which results in increased expression of C1ORF116 mRNA (PMID 29432896)
- [[the compound co-treated with 1-Butanol] results in increased abundance of [Particulate Matter co-treated with Polycyclic Aromatic Hydrocarbons]] which results in decreased expression of C21ORF58 mRNA (PMID 29432896)
- [[the compound co-treated with isobutyl alcohol] results in increased abundance of [Particulate Matter co-treated with Polycyclic Aromatic Hydrocarbons]] which results in decreased expression of C8ORF88 mRNA (PMID 29432896)
- [[the compound co-treated with Ethanol] results in increased abundance of [Particulate Matter co-treated with Polycyclic Aromatic Hydrocarbons]] which results in decreased expression of CA9 mRNA (PMID 29432896)
- [the compound results in increased abundance of [Particulate Matter co-treated with Polycyclic Aromatic Hydrocarbons]] which results in decreased expression of CA9 mRNA (PMID 29432896)
- [[the compound co-treated with isobutyl alcohol] results in increased abundance of [Particulate Matter co-treated with Polycyclic Aromatic Hydrocarbons]] which results in decreased expression of CACYBP mRNA (PMID 29432896)
- [[the compound co-treated with 1-Butanol] results in increased abundance of [Particulate Matter co-treated with Polycyclic Aromatic Hydrocarbons]] which results in decreased expression of CALM2 mRNA (PMID 29432896)
- [[the compound co-treated with Ethanol] results in increased abundance of [Particulate Matter co-treated with Polycyclic Aromatic Hydrocarbons]] which results in decreased expression of CALM2 mRNA (PMID 29432896)
- [[the compound co-treated with 1-Butanol] results in increased abundance of [Particulate Matter co-treated with Polycyclic Aromatic Hydrocarbons]] which results in increased expression of CAMK2B mRNA (PMID 29432896)
- [[the compound co-treated with Ethanol] results in increased abundance of [Particulate Matter co-treated with Polycyclic Aromatic Hydrocarbons]] which results in increased expression of CAMK2B mRNA (PMID 29432896)
- [the compound results in increased abundance of [Particulate Matter co-treated with Polycyclic Aromatic Hydrocarbons]] which results in increased expression of CAMK2B mRNA (PMID 29432896)
- [[the compound co-treated with Ethanol] results in increased abundance of [Particulate Matter co-treated with Polycyclic Aromatic Hydrocarbons]] which results in decreased expression of CANX mRNA (PMID 29432896)
- [[the compound co-treated with 1-Butanol] results in increased abundance of [Particulate Matter co-treated with Polycyclic Aromatic Hydrocarbons]] which results in increased expression of CARD10 mRNA (PMID 29432896)
- [[the compound co-treated with isobutyl alcohol] results in increased abundance of [Particulate Matter co-treated with Polycyclic Aromatic Hydrocarbons]] which results in increased expression of CARD10 mRNA (PMID 29432896)
- [the compound results in increased abundance of [Particulate Matter co-treated with Polycyclic Aromatic Hydrocarbons]] which results in increased expression of CARD10 mRNA (PMID 29432896)
- [[the compound co-treated with 1-Butanol] results in increased abundance of [Particulate Matter co-treated with Polycyclic Aromatic Hydrocarbons]] which results in decreased expression of CASP2 mRNA (PMID 29432896)
- [[the compound co-treated with Ethanol] results in increased abundance of [Particulate Matter co-treated with Polycyclic Aromatic Hydrocarbons]] which results in decreased expression of CASP2 mRNA (PMID 29432896)
- [[the compound co-treated with isobutyl alcohol] results in increased abundance of [Particulate Matter co-treated with Polycyclic Aromatic Hydrocarbons]] which results in decreased expression of CASP2 mRNA (PMID 29432896)
- [[the compound co-treated with 1-Butanol] results in increased abundance of [Particulate Matter co-treated with Polycyclic Aromatic Hydrocarbons]] which results in decreased expression of CAV1 mRNA (PMID 29432896)
- [the compound results in increased abundance of [Particulate Matter co-treated with Polycyclic Aromatic Hydrocarbons]] which results in decreased expression of CAV1 mRNA (PMID 29432896)
- [[the compound co-treated with 1-Butanol] results in increased abundance of [Particulate Matter co-treated with Polycyclic Aromatic Hydrocarbons]] which results in increased expression of CAV2 mRNA (PMID 29432896)
- [[the compound co-treated with isobutyl alcohol] results in increased abundance of [Particulate Matter co-treated with Polycyclic Aromatic Hydrocarbons]] which results in increased expression of CAV2 mRNA (PMID 29432896)
- [the compound results in increased abundance of [Particulate Matter co-treated with Polycyclic Aromatic Hydrocarbons]] which affects the expression of CAV2 mRNA (PMID 29432896)
- [[the compound co-treated with 1-Butanol] results in increased abundance of [Particulate Matter co-treated with Polycyclic Aromatic Hydrocarbons]] which results in increased expression of CBS mRNA (PMID 29432896)
- [the compound results in increased abundance of [Particulate Matter co-treated with Polycyclic Aromatic Hydrocarbons]] which results in increased expression of CBS mRNA (PMID 29432896)
- [[the compound co-treated with 1-Butanol] results in increased abundance of [Particulate Matter co-treated with Polycyclic Aromatic Hydrocarbons]] which results in increased expression of CBX4 mRNA (PMID 29432896)
- [[the compound co-treated with isobutyl alcohol] results in increased abundance of [Particulate Matter co-treated with Polycyclic Aromatic Hydrocarbons]] which results in decreased expression of CCDC12 mRNA (PMID 29432896)
- [[the compound co-treated with Ethanol] results in increased abundance of [Particulate Matter co-treated with Polycyclic Aromatic Hydrocarbons]] which results in increased expression of CCDC24 mRNA (PMID 29432896)
- [[the compound co-treated with isobutyl alcohol] results in increased abundance of [Particulate Matter co-treated with Polycyclic Aromatic Hydrocarbons]] which results in decreased expression of CCDC56 mRNA (PMID 29432896)
- [[the compound co-treated with 1-Butanol] results in increased abundance of [Particulate Matter co-treated with Polycyclic Aromatic Hydrocarbons]] which results in increased expression of CCDC85B mRNA (PMID 29432896)
- [the compound results in increased abundance of [Particulate Matter co-treated with Polycyclic Aromatic Hydrocarbons]] which results in decreased expression of CCDC85C mRNA (PMID 29432896)
- [[the compound co-treated with isobutyl alcohol] results in increased abundance of [Particulate Matter co-treated with Polycyclic Aromatic Hydrocarbons]] which results in decreased expression of CCDC92 mRNA (PMID 29432896)
- [[the compound co-treated with isobutyl alcohol] results in increased abundance of [Particulate Matter co-treated with Polycyclic Aromatic Hydrocarbons]] which results in decreased expression of CCDC93 mRNA (PMID 29432896)
- [[the compound co-treated with 1-Butanol] results in increased abundance of [Particulate Matter co-treated with Polycyclic Aromatic Hydrocarbons]] which results in increased expression of CCL20 mRNA (PMID 29432896)
- [[the compound co-treated with 1-Butanol] results in increased abundance of [Particulate Matter co-treated with Polycyclic Aromatic Hydrocarbons]] which results in increased expression of CCN1 mRNA (PMID 29432896)
- [[the compound co-treated with Ethanol] results in increased abundance of [Particulate Matter co-treated with Polycyclic Aromatic Hydrocarbons]] which results in decreased expression of CCN2 mRNA (PMID 29432896)
- [[the compound co-treated with isobutyl alcohol] results in increased abundance of [Particulate Matter co-treated with Polycyclic Aromatic Hydrocarbons]] which results in decreased expression of CCN2 mRNA (PMID 29432896)
- [the compound results in increased abundance of [Particulate Matter co-treated with Polycyclic Aromatic Hydrocarbons]] which results in decreased expression of CCN2 mRNA (PMID 29432896)
- [[the compound co-treated with 1-Butanol] results in increased abundance of [Particulate Matter co-treated with Polycyclic Aromatic Hydrocarbons]] which results in increased expression of CCND2 mRNA (PMID 29432896)
- [[the compound co-treated with Ethanol] results in increased abundance of [Particulate Matter co-treated with Polycyclic Aromatic Hydrocarbons]] which results in increased expression of CCND2 mRNA (PMID 29432896)
- [[the compound co-treated with isobutyl alcohol] results in increased abundance of [Particulate Matter co-treated with Polycyclic Aromatic Hydrocarbons]] which results in increased expression of CCND2 mRNA (PMID 29432896)
- [the compound results in increased abundance of [Particulate Matter co-treated with Polycyclic Aromatic Hydrocarbons]] which results in increased expression of CCND2 mRNA (PMID 29432896)
- [[the compound co-treated with Ethanol] results in increased abundance of [Particulate Matter co-treated with Polycyclic Aromatic Hydrocarbons]] which results in decreased expression of CCNY mRNA (PMID 29432896)
- [the compound results in increased abundance of [Particulate Matter co-treated with Polycyclic Aromatic Hydrocarbons]] which results in decreased expression of CCNY mRNA (PMID 29432896)
- [the compound results in increased abundance of [Particulate Matter co-treated with Polycyclic Aromatic Hydrocarbons]] which results in increased expression of CCP110 mRNA (PMID 29432896)
- [the compound results in increased abundance of [Particulate Matter co-treated with Polycyclic Aromatic Hydrocarbons]] which results in decreased expression of CCT6P3 mRNA (PMID 29432896)
- [[the compound co-treated with isobutyl alcohol] results in increased abundance of [Particulate Matter co-treated with Polycyclic Aromatic Hydrocarbons]] which results in decreased expression of CD24 mRNA (PMID 29432896)
- [[the compound co-treated with 1-Butanol] results in increased abundance of [Particulate Matter co-treated with Polycyclic Aromatic Hydrocarbons]] which results in increased expression of CD276 mRNA (PMID 29432896)
- [the compound results in increased abundance of [Particulate Matter co-treated with Polycyclic Aromatic Hydrocarbons]] which results in increased expression of CD276 mRNA (PMID 29432896)
- [[the compound co-treated with isobutyl alcohol] results in increased abundance of [Particulate Matter co-treated with Polycyclic Aromatic Hydrocarbons]] which results in increased expression of CD63 mRNA (PMID 29432896)
- [[the compound co-treated with Ethanol] results in increased abundance of [Particulate Matter co-treated with Polycyclic Aromatic Hydrocarbons]] which results in increased expression of CD74 mRNA (PMID 29432896)
- [[the compound co-treated with 1-Butanol] results in increased abundance of [Particulate Matter co-treated with Polycyclic Aromatic Hydrocarbons]] which results in increased expression of CD9 mRNA (PMID 29432896)

Compound: Gasoline (MeSH D005742)
